Published model iRS1563: Exchange and demand reactions
Organism: Zea mays
18 reactions.

Boundary reactions, cytoplasm, both ways: Biomass; H2O; Oxygen.
Boundary reactions, cytoplasm, enters the system: Orthophosphate; CO2; NH3; Sulfate; Potassium; Nitrate; Hydrogen sulfide; Cl-; hv_input.
Boundary reactions, cytoplasm, leaves the system: alpha-D-Glucose; beta-D-Fructose; hv_output; Sucrose; Maltose; product.